EC 2.3.1.M32 (BRENDA)
MetaCyc pathways: poly(glycerol phosphate) wall teichoic acid biosynthesis; poly(ribitol phosphate) wall teichoic acid biosynthesis I (B. subtilis); poly(ribitol phosphate) wall teichoic acid biosynthesis II (S. aureus); type I lipoteichoic acid biosynthesis (S. aureus); type IV lipoteichoic acid biosynthesis (S. pneumoniae)